Caption: Natural (A) and engineered metabolic pathways (B–D) enabling biosynthesis of 1,3-propanediol (PDO). The standard Gibbs free energy values of each individual reaction was taken from EcoCyc database when available (denoted as *). Otherwise, values were estimated based on the group contribution theory (denoted as **).
Paper: Construction of a synthetic pathway for the production of 1,3-propanediol from glucose. Cláudio J. R. Frazão, et al. Sci Rep. 2019;9:11576. PMC6689062, F1
Pathway figure: Natural (A) and engineered metabolic pathways (B–D) enabling biosynthesis of 1,3-propanediol (PDO)
